Pathway figure: CTRP9 overexpression attenuates palmitic acid-induced inflammation, apoptosis and impaired migration in HTR8/SVneo cells through AMPK/SREBP1c signaling
Paper: CTRP9 overexpression attenuates palmitic acid-induced inflammation, apoptosis and impaired migration in HTR8/SVneo cells through AMPK/SREBP1c signaling. Li Li, et al. Exp Ther Med. 2022 Jul;24(1):459. PMC9204553, F4
Candidate Homo sapiens genes, from OCR of the figure and alias matching: ADIPOQ, INS, CFTR, CD36, GLA, PDK1, F2, TSC2, RHEB, ACY1, FAS
Candidate Mus musculus genes, from OCR of the figure and alias matching: Adipoq, ci, fa, Cftr, Cd36, Gla, Pdk1, F2, am, tp, gs, Gs, Tsc2, Rheb, tor, Acy1, Fas

Caption: AMPK signaling pathway showed in KEGG pathway database. Permission for the use of this figure was obtained from KEGG. AMPK, AMP-activated protein kinase.
